Organism: Staphylococcus aureus (strain Newman)

Member: tRNA (guanine-N(7)-)-methyltransferase, gene trmB (NWMN_1641), UniProt A6QHT1, EC 2.1.1.33
  guanosine(46) in tRNA + S-adenosyl-L-methionine = N(7)-methylguanosine(46) in tRNA + S-adenosyl-L-homocysteine [RHEA:42708]
  Function: Catalyzes the formation of N(7)-methylguanine at position 46 (m7G46) in tRNA.
  Evidence for the pathway: by sequence model

Pathway: N(7)-methylguanine-tRNA biosynthesis (trna modification) in Staphylococcus aureus (strain Newman).
